Reaction: PMF [side 1] + alpha-D-fructopyranose [side 1] = PMF [side 2] + alpha-D-fructopyranose [side 2]
Mass and charge balanced. Transport between compartments.
Compounds:
- PMF (MNXM01; mnx:PMF), H, charge 1, SMILES [H+]
- alpha-D-fructopyranose (MNXM40992; chebi:37719), C6H12O6, charge 0, SMILES OC[C@]1(O)OC[C@@H](O)[C@@H](O)[C@@H]1O

The same reaction in each source database:
- ModelSEED: H+ [outside] + Fructose(pyranose) [outside] = H+ [inside] + Fructose(pyranose) [inside]

Names: TRANS-RXNAVI-26524.ce.brachyexp.CPD-10725_CPD-10725

Source identifiers: ModelSEED rxn29565
MetaNetX MNXR178852
